Type: protein
Organism: Homo sapiens

Targets:
[this protein] up-regulates the activity of ESR1 by dephosphorylation at Tyr537. PMID 26079946
[this protein] down-regulates the activity of GHR by dephosphorylation at Tyr534. PMID 12907755
[this protein] down-regulates the activity of VCP by dephosphorylation at Tyr805, Tyr796. PMID 10364224

Regulator: PTPN3
Identifier: P26045
Protein name: Tyrosine-protein phosphatase non-receptor type 3